Organism: Lactococcus lactis subsp. lactis Il1403
Source: RegPrecise 3
Regulator type: RNA regulatory element
Size: 1 genes in 1 operons
Method: comparative genomics reconstruction; positions are relative to the first gene's start codon

Regulated operons:
Operon mgtB
  Element: GCATAGCCGTCGGTA... at -420 (score 90.9)
  mgtB (L85514): Mg(2+) transport ATPase, P-type (EC 3.6.3.2)

Regulon: ykoK regulon
Biological process: Magnesium homeostasis
Effector: Magnesium ion, (Mg2+)
Regulator family: RF00380
Regulog: ykoK - Streptococcaceae
